Pathway: L-threonine biosynthesis
Organism: Ralstonia nicotianae (strain ATCC BAA-1114 / GMI1000) (Ralstonia solanacearum)

Class: Amino-acid biosynthesis

Sub-pathway: L-threonine from L-aspartate
Step 4 of 5: Homoserine kinase, gene thrB (RSc2233), UniProt Q8XX83, EC 2.7.1.39
  L-homoserine + ATP = O-phospho-L-homoserine + ADP + H(+) [RHEA:13985]
  Evidence for the pathway: by sequence model
